chitin degradation II (Vibrio)

Organisms with evidence: Thermococcus kodakarensis KOD1, Escherichia coli str. K-12 substr. MG1655, Acetivibrio thermocellus ATCC 27405, Nepenthes rafflesiana, Vibrio cholerae 569B, Nepenthes alata, Serratia marcescens, Bacillus thuringiensis serovar kurstaki, Vibrio furnissii
Source: MetaCyc

Identifier: PWY-6902
Pathway class: Chitin Degradation
Expected taxonomic range: Viridiplantae; Opisthokonta; Bacillota; Actinobacteria; Bacteroidetes; Pseudomonadota
Key reactions: endo-chitinase

Reaction steps:
1. chitin + H2O => 2 chitodextrin (EC 3.2.1.14; 3.2.1.14-RXN)
   enzyme: chitinase, gene not recorded (protein chitinase C1); inhibited by allosamidin
   enzyme: endo-chitinase [Thermococcus kodakarensis], encoded by chiA (Q9UWR7); located in extracellular space
   enzyme: endochitinase [Escherichia coli], encoded by chiA (b3338); located in extracellular space, periplasm (sensu Gram-negative Bacteria)
   enzyme: endochitinase [Clostridium thermocellum], encoded by chiA (A3DC30)
   enzyme: acidic endochitinase [Nepenthes rafflesiana], encoded by Chit1 (Q06SN0); located in extracellular space
   enzyme: endochitinase [Vibrio cholerae], encoded by chiA (Q9ZFP7); located in extracellular space
   enzyme: endochitinase [Nepenthes alata], encoded by CHIT1 (A9ZMK1)
   enzyme: endo-chitinase [Serratia marcescens], encoded by chiC
2. chitin + oxygen + a reduced unknown electron carrier => [(1→4)-β-N-acetyl-D-glucosaminyl]n-(1→4)-2-(acetylamino)-2-deoxy-D-glucono-1,5-lactone + a chitodextrin + an oxidized unknown electron carrier + H2O (EC 1.14.99.53; RXN-18080)
   enzyme: lytic chitin monoxygenase [Serratia marcescens], encoded by cbp (O83009); cofactors: Cu2+; inhibited by EDTA
   enzyme: lytic chitin monoxygenase [Bacillus thuringiensis serovar kurstaki], encoded by lpmO10A (A0A0C5K362); cofactors: Cu2+
3. a chitodextrin [out] => a chitodextrin (TRANS-RXN-323)
   enzyme: transport of chitodextrins, gene not recorded
   follows step 1
4. a chitodextrin + H2O => N,N'-diacetylchitobiose + N,N',N''-triacetylchitotriose (EC 3.2.1.202; RXN-12623)
   enzyme: end-chitodextrinase (N,N'-diacetylchitobiose-forming) [Vibrio furnissii], encoded by endo I (P96156); located in periplasm (sensu Gram-negative Bacteria)
   follows step 1, 2
5. N,N',N''-triacetylchitotriose + H2O => N,N'-diacetylchitobiose + N-acetyl-D-glucosamine (EC 3.2.1.52; RXN-12626)
   enzyme: β-N-acetylglucosaminidase [Vibrio furnissii], encoded by exoI (P96155); inhibited by Hg2+; located in periplasm (sensu Gram-negative Bacteria)
6. N,N'-diacetylchitobiose + H2O => 2 N-acetyl-D-glucosamine (EC 3.2.1.52; RXN-12625)
   enzyme: N-acetyl-β-glucosaminidase [Serratia marcescens], encoded by chb (Q54468); located in outer membrane (sensu Gram-negative Bacteria)
   follows step 4

Genes (9): chiA, Chit1, CHIT1, chiC, cbp, lpmO10A, endo I, exoI, chb
